Quercetin degradation in Homo sapiens (Human)

Class: Flavonoid metabolism

Member: Pirin, gene PIR, UniProt O00625, EC 1.13.11.24
  quercetin + O2 = 2-(3,4-dihydroxybenzoyloxy)-4,6-dihydroxybenzoate + CO [RHEA:15381] PMID:15951572
  Cofactors: Fe cation
  Regulation: Inhibited by kojic acid, sodium diethyldithiocarbamate and 1,10-phenanthroline monohydrochloride.
  Location: Nucleus. Cytoplasm
  Evidence for the pathway: curator inference (PMID:15951572)
